Transport, Mitochondrial in Plasmodium falciparum 3D7
Subsystem of iAM_Pf480, a genome-scale metabolic model of Plasmodium falciparum 3D7. It holds 23 reactions and 9 genes.
The model file names no subsystems; reactions are grouped by the subsystem or pathway that their identifiers have in BiGG, VMH, KEGG or MetaCyc, so a group may be only a fragment of its pathway.

1. Acetyl-CoATransporter(mito/cytosol) (ACCOAtm_1)
   Acetyl-CoA [cytosol] <=> Acetyl-CoA [mitochondria]
   Genes: AT1

2. 4 Hydroxybenzoate mitochondrial transport (4HBZtm)
   4-Hydroxybenzoate [cytosol] <=> 4-Hydroxybenzoate [mitochondria]

3. ADP/ATP transporter, mitochondrial (ATPtm), EC 2.7.4.6
   ADP [cytosol] + ATP [mitochondria] <=> ADP [mitochondria] + ATP [cytosol]
   Genes: AAC1 or PF3D7_0108400 or PF3D7_1368700

4. S adenosyl L homocysteine reversible transport  mitochondrial (AHCYStm)
   S-Adenosyl-L-homocysteine [cytosol] <=> S-Adenosyl-L-homocysteine [mitochondria]

5. Dicarboxylate/tricarboxylate carrier (mal:akg), mitochondrial (AKGMALtm)
   2-Oxoglutarate [mitochondria] + L-Malate [cytosol] <=> 2-Oxoglutarate [cytosol] + L-Malate [mitochondria]
   Genes: DTC

6. S Adenosyl L methionine reversible transport  mitochondrial (AMETtm)
   S-Adenosyl-L-methionine [cytosol] <=> S-Adenosyl-L-methionine [mitochondria]
   Genes: SAMC

7. Iron  II  transport (FEtm)
   Fe2+ [mitochondria] <=> Fe2+ [cytosol]

8. Glutathione(ox)transport,mitochondrial (GTHOXtm)
   Oxidized glutathione [cytosol] <=> Oxidized glutathione [mitochondria]

9. Farnesyl diphosphate transport  mitochondrial (FRDPtm)
   Farnesyl diphosphate [cytosol] <=> Farnesyl diphosphate [mitochondria]

10. Mitochondrial Carrier (MC) TCDB:2.A.29.21.1 (r0801)
   GDP [mitochondria] + GTP [cytosol] <=> GDP [cytosol] + GTP [mitochondria]
   Genes: PF3D7_0108400 or PF3D7_1368700

11. H2O transport  mitochondrial (H2Otm)
   H2O [cytosol] <=> H2O [mitochondria]

12. CO2 transport  diffusion   mitochondrial (CO2tm)
   CO2 [cytosol] <=> CO2 [mitochondria]

13. CoA transporter  mitochondrial   irreversible (COAtim)
   Coenzyme A [cytosol] <=> Coenzyme A [mitochondria]

14. Glycerol transport (GLYCtm)
   Glycerol [cytosol] <=> Glycerol [mitochondria]

15. Glycine passive transport to mitochondria (GLYtm)
   Glycine [cytosol] <=> Glycine [mitochondria]

16. Protoheme transport (mitochondria) (PHEMEtm)
   Protoheme [mitochondria] <=> Protoheme [cytosol]

17. Pyruvate mitochondrial transport via proton symport (PYRt2m)
   H+ [cytosol] + Pyruvate [cytosol] <=> H+ [mitochondria] + Pyruvate [mitochondria]
   Genes: MPC2 or MPC1

18. Transport reaction (r1435)
   L-Serine [cytosol] <=> L-Serine [mitochondria]

19. NH3 mitochondrial transport (NH4tm)
   Ammonium [cytosol] <=> Ammonium [mitochondria]

20. O2 transport  diffusion (O2tm)
   O2 [cytosol] <=> O2 [mitochondria]

21. Mitochondrial Carrier (MC) TCDB:2.A.29.7.2 (r0915)
   Citrate [cytosol] + Succinate [mitochondria] <=> Citrate [mitochondria] + Succinate [cytosol]
   Genes: YHM2

22. Citrate transport  mitochondrial (CITtcm)
   Citrate [cytosol] + Isocitrate [mitochondria] <=> Citrate [mitochondria] + Isocitrate [cytosol]
   Genes: YHM2

23. Citratetransporter,mitochondrial (HMR_4957)
   Citrate [mitochondria] <=> Citrate [cytosol]
   Genes: YHM2

Genes: AT1, AAC1, PF3D7_0108400, PF3D7_1368700, DTC, SAMC, YHM2, MPC2, MPC1